iJO1366: Biomass and maintenance functions
Organism: Escherichia coli str. K-12 substr. MG1655
4 reactions and 2 genes.

- 0.000223 10-Formyltetrahydrofolate [cytosol] + 0.000223 2-Demethylmenaquinol 8 [cytosol] + 2.5e-05 [2Fe-2S] iron-sulfur cluster [cytosol] + 0.000248 [4Fe-4S] iron-sulfur cluster [cytosol] + 0.000223 5-Methyltetrahydrofolate [cytosol] + 0.000279 Acetyl-CoA [cytosol] + 0.000223 Adenosylcobalamin [cytosol] + 0.499149 L-Alanine [cytosol] + 0.000223 S-Adenosyl-L-methionine [cytosol] + 0.28742 L-Arginine [cytosol] + 0.234232 L-Asparagine [cytosol] + 0.234232 L-Aspartate [cytosol] + 54.12 ATP [cytosol] + 0.000116 Bis-molybdopterin guanine dinucleotide [cytosol] + 2e-06 Biotin [cytosol] + 0.004952 Calcium [cytosol] + 0.000223 Chorismate [cytosol] + 0.004952 Chloride [cytosol] + 0.002944 Cardiolipin (tetrahexadecanoyl, n-C16:0) [periplasm] + 0.00229 Cardiolipin (tetrahexadec-9-enoyl, n-C16:1) [periplasm] + 0.00118 Cardiolipin (tetraoctadec-11-enoyl, n-C18:1) [periplasm] + 0.000168 CoA [cytosol] + 2.4e-05 Co2+ [cytosol] + 0.008151 Core oligosaccharide lipid A [extracellular space] + 0.129799 CTP [cytosol] + 0.000674 Copper [cytosol] + 0.088988 L-Cysteine [cytosol] + 0.024805 DATP [cytosol] + 0.025612 DCTP [cytosol] + 0.025612 DGTP [cytosol] + 0.024805 DTTP [cytosol] + 0.000223 Enterochelin [cytosol] + 0.000223 FAD [cytosol] + 0.006388 Fe2+ [cytosol] + 0.007428 Iron (Fe3+) [cytosol] + 0.255712 L-Glutamine [cytosol] + 0.255712 L-Glutamate [cytosol] + 0.595297 Glycine [cytosol] + 0.154187 Glycogen [cytosol] + 0.000223 Reduced glutathione [cytosol] + 0.209121 GTP [cytosol] + 48.7529 H2O [cytosol] + 0.000223 Heme O [cytosol] + 0.092056 L-Histidine [cytosol] + 0.282306 L-Isoleucine [cytosol] + 0.18569 Potassium [cytosol] + 0.437778 L-Leucine [cytosol] + 3e-06 Lipoate (protein bound) [cytosol] + 0.333448 L-Lysine [cytosol] + 3.1e-05 Malonyl CoA [cytosol] + 0.149336 L-Methionine [cytosol] + 0.008253 Magnesium [cytosol] + 0.000223 5,10-Methylenetetrahydrofolate [cytosol] + 0.000658 Manganese [cytosol] + 7e-06 Molybdate [cytosol] + 7e-06 Molybdopterin cytosine dinucleotide [cytosol] + 7e-06 Molybdopterin guanine dinucleotide [cytosol] + 0.000223 Menaquinol 8 [cytosol] + 0.001345 Two linked disacharide tripeptide murein units (uncrosslinked, middle of chain) [periplasm] + 0.000605 Two disacharide linked murein units, tripeptide crosslinked tetrapeptide (A2pm->D-ala) (middle of chain) [periplasm] + 0.005381 Two linked disacharide tetrapeptide murein units (uncrosslinked, middle of chain) [periplasm] + 0.005448 Two disacharide linked murein units, tetrapeptide corsslinked tetrapeptide (A2pm->D-ala) (middle of chain) [periplasm] + 0.000673 Three disacharide linked murein units (tetrapeptide crosslinked tetrapeptide (A2pm->D-ala) & tetrapeptide corsslinked tetrapeptide (A2pm->D-ala)) (middle of chain) [periplasm] + 0.001787 NAD+ [cytosol] + 4.5e-05 NADH [cytosol] + 0.000112 NADP+ [cytosol] + 0.000335 NADPH [cytosol] + 0.012379 Ammonium [cytosol] + 0.000307 Nickel [cytosol] + 0.012366 Phosphatidylethanolamine (dihexadecanoyl, n-C16:0) [cytosol] + 0.031798 Phosphatidylethanolamine (dihexadecanoyl, n-C16:0) [periplasm] + 0.009618 Phosphatidylethanolamine (dihexadec-9enoyl, n-C16:1) [cytosol] + 0.024732 Phosphatidylethanolamine (dihexadec-9enoyl, n-C16:1) [periplasm] + 0.004957 Phosphatidylethanolamine (dioctadec-11-enoyl, n-C18:1) [cytosol] + 0.012747 Phosphatidylethanolamine (dioctadec-11-enoyl, n-C18:1) [periplasm] + 0.005707 Phosphatidylglycerol (dihexadecanoyl, n-C16:0) [cytosol] + 0.004892 Phosphatidylglycerol (dihexadecanoyl, n-C16:0) [periplasm] + 0.004439 Phosphatidylglycerol (dihexadec-9-enoyl, n-C16:1) [cytosol] + 0.003805 Phosphatidylglycerol (dihexadec-9-enoyl, n-C16:1) [periplasm] + 0.002288 Phosphatidylglycerol (dioctadec-11-enoyl, n-C18:1) [cytosol] + 0.001961 Phosphatidylglycerol (dioctadec-11-enoyl, n-C18:1) [periplasm] + 0.180021 L-Phenylalanine [cytosol] + 0.000223 Protoheme [cytosol] + 0.214798 L-Proline [cytosol] + 0.03327 Putrescine [cytosol] + 0.000223 Pyridoxal 5'-phosphate [cytosol] + 0.000223 Ubiquinol-8 [cytosol] + 0.000223 Riboflavin [cytosol] + 0.209684 L-Serine [cytosol] + 0.000223 Siroheme [cytosol] + 0.004126 Sulfate [cytosol] + 0.006744 Spermidine [cytosol] + 9.8e-05 Succinyl-CoA [cytosol] + 0.000223 5,6,7,8-Tetrahydrofolate [cytosol] + 0.000223 Thiamine diphosphate [cytosol] + 0.246506 L-Threonine [cytosol] + 0.055234 L-Tryptophan [cytosol] + 0.133993 L-Tyrosine [cytosol] + 5.5e-05 Undecaprenyl diphosphate [cytosol] + 0.140101 UTP [cytosol] + 0.411184 L-Valine [cytosol] + 0.000324 Zinc [cytosol] -> 53.95 ADP [cytosol] + 53.95 H+ [cytosol] + 53.9459 Phosphate [cytosol] + 0.749831 Diphosphate [cytosol]. E. coli biomass objective function (iJO1366) - WT - with 53.95 GAM estimate, no gene assigned.
- 0.000223 10-Formyltetrahydrofolate [cytosol] + 2.6e-05 [2Fe-2S] iron-sulfur cluster [cytosol] + 0.000223 2-Octaprenyl-6-hydroxyphenol [cytosol] + 0.00026 [4Fe-4S] iron-sulfur cluster [cytosol] + 0.513689 L-Alanine [cytosol] + 0.000223 S-Adenosyl-L-methionine [cytosol] + 0.295792 L-Arginine [cytosol] + 0.241055 L-Asparagine [cytosol] + 0.241055 L-Aspartate [cytosol] + 54.1248 ATP [cytosol] + 0.000122 Bis-molybdopterin guanine dinucleotide [cytosol] + 2e-06 Biotin [cytosol] + 0.005205 Calcium [cytosol] + 0.005205 Chloride [cytosol] + 0.000576 CoA [cytosol] + 2.5e-05 Co2+ [cytosol] + 0.133508 CTP [cytosol] + 0.000709 Copper [cytosol] + 0.09158 L-Cysteine [cytosol] + 0.026166 DATP [cytosol] + 0.027017 DCTP [cytosol] + 0.027017 DGTP [cytosol] + 0.026166 DTTP [cytosol] + 0.000223 FAD [cytosol] + 0.006715 Fe2+ [cytosol] + 0.007808 Iron (Fe3+) [cytosol] + 0.26316 L-Glutamine [cytosol] + 0.26316 L-Glutamate [cytosol] + 0.612638 Glycine [cytosol] + 0.215096 GTP [cytosol] + 48.6015 H2O [cytosol] + 0.094738 L-Histidine [cytosol] + 0.290529 L-Isoleucine [cytosol] + 0.195193 Potassium [cytosol] + 0.019456 KDO(2)-lipid IV(A) [extracellular space] + 0.450531 L-Leucine [cytosol] + 0.343161 L-Lysine [cytosol] + 0.153686 L-Methionine [cytosol] + 0.008675 Magnesium [cytosol] + 0.000223 5,10-Methylenetetrahydrofolate [cytosol] + 0.000691 Manganese [cytosol] + 7e-06 Molybdate [cytosol] + 0.013894 Two disacharide linked murein units, pentapeptide crosslinked tetrapeptide (A2pm->D-ala) (middle of chain) [periplasm] + 0.001831 NAD+ [cytosol] + 0.000447 NADP+ [cytosol] + 0.013013 Ammonium [cytosol] + 0.000323 Nickel [cytosol] + 0.017868 Phosphatidylethanolamine (dihexadecanoyl, n-C16:0) [cytosol] + 0.045946 Phosphatidylethanolamine (dihexadecanoyl, n-C16:0) [periplasm] + 0.054154 Phosphatidylethanolamine (dihexadec-9enoyl, n-C16:1) [cytosol] + 0.02106 Phosphatidylethanolamine (dihexadec-9enoyl, n-C16:1) [periplasm] + 0.185265 L-Phenylalanine [cytosol] + 0.000223 Protoheme [cytosol] + 0.221055 L-Proline [cytosol] + 0.000223 Pyridoxal 5'-phosphate [cytosol] + 0.000223 Riboflavin [cytosol] + 0.215792 L-Serine [cytosol] + 0.000223 Siroheme [cytosol] + 0.004338 Sulfate [cytosol] + 0.000223 5,6,7,8-Tetrahydrofolate [cytosol] + 0.000223 Thiamine diphosphate [cytosol] + 0.253687 L-Threonine [cytosol] + 0.056843 L-Tryptophan [cytosol] + 0.137896 L-Tyrosine [cytosol] + 5.5e-05 Undecaprenyl diphosphate [cytosol] + 0.144104 UTP [cytosol] + 0.423162 L-Valine [cytosol] + 0.000341 Zinc [cytosol] -> 53.95 ADP [cytosol] + 53.95 H+ [cytosol] + 53.9457 Phosphate [cytosol] + 0.773903 Diphosphate [cytosol]. E. coli biomass objective function (iJO1366) - core - with 53.95 GAM estimate, no gene assigned.
- ATP + H2O -> ADP + H+ + Phosphate in the cytosol. ATP maintenance requirement (EC 3.6.1.5, 3.6.3.34, 3.6.3.20, 3.6.3.53, 3.6.3.8, 3.6.3.32, 3.6.4.12, 3.6.3.48, 3.6.3.40, 3.6.3.9, 3.6.3.23, 3.6.3.22, 3.6.3.54, 3.6.3.1, 3.6.1.8, 3.6.3.29, 3.6.3.17, 3.6.3.50, 3.6.3.39, 3.6.3.19, 3.6.3.4, 3.6.3.35, 3.6.3.16, 3.6.4.4, 3.6.3.37, 3.6.4.8, 3.6.3.31, 3.6.3.6, 3.6.4.5, 3.6.3.52, 3.6.3.2, 3.6.3.14, 3.6.3.51, 3.6.3.25, 3.6.3.38, 3.6.3.33, 3.6.3.43, 3.6.4.10, 3.6.4.13, 3.6.3.3, 3.6.3.10, 3.6.3.24, 3.6.3.44, 3.6.3.15, 3.6.3.5, 3.6.1.3, 3.6.1.15, 3.6.4.2, 3.6.4.3, 3.6.3.42, 3.6.3.11, 3.6.3.28, 3.6.3.30, 3.6.4.1, 3.6.4.11, 3.6.3.47, 3.6.4.6, 3.6.3.36, 3.6.3.21, 3.6.3.12, 3.6.3.18, 3.6.3.26, 3.6.3.27, 3.6.3.7, 3.6.4.9, 3.6.4.7, 3.6.3.46, 3.6.3.41, 3.6.3.49), no gene assigned.
- ATP + H2O -> ADP + H+ + Phosphate in the cytosol. Nucleoside-triphosphatase (ATP) (EC 3.6.1.5, 3.6.3.34, 3.6.3.20, 3.6.3.53, 3.6.3.8, 3.6.3.32, 3.6.4.12, 3.6.3.48, 3.6.3.40, 3.6.3.9, 3.6.3.23, 3.6.3.22, 3.6.3.54, 3.6.3.1, 3.6.1.8, 3.6.3.29, 3.6.3.17, 3.6.3.50, 3.6.3.39, 3.6.3.19, 3.6.3.4, 3.6.3.35, 3.6.3.16, 3.6.4.4, 3.6.3.37, 3.6.4.8, 3.6.3.31, 3.6.3.6, 3.6.4.5, 3.6.3.52, 3.6.3.2, 3.6.3.14, 3.6.3.51, 3.6.3.25, 3.6.3.38, 3.6.3.33, 3.6.3.43, 3.6.4.10, 3.6.4.13, 3.6.3.3, 3.6.3.10, 3.6.3.24, 3.6.3.44, 3.6.3.15, 3.6.3.5, 3.6.1.3, 3.6.1.15, 3.6.4.2, 3.6.4.3, 3.6.3.42, 3.6.3.11, 3.6.3.28, 3.6.3.30, 3.6.4.1, 3.6.4.11, 3.6.3.47, 3.6.4.6, 3.6.3.36, 3.6.3.21, 3.6.3.12, 3.6.3.18, 3.6.3.26, 3.6.3.27, 3.6.3.7, 3.6.4.9, 3.6.4.7, 3.6.3.46, 3.6.3.41, 3.6.3.49), encoded by hscC or rsgA.